Organism: Homo sapiens
Category: Metabolite Pathway / Metabolic

Summary
Phosphatidylcholines (PC) are a class of phospholipids that incorporate a phosphocholine headgroup into a diacylglycerol backbone. They are the most abundant phospholipid in eukaryotic cell membranes and has both structural and signalling roles. In eukaryotes, there exist two phosphatidylcholine biosynthesis pathways: the Kennedy pathway and the methylation pathway. The Kennedy pathway begins with the direct phosphorylation of free choline into phosphocholine followed by conversion into CDP-choline and subsequently phosphatidylcholine. It is the major synthesis route in animals. The methylation pathway involves the 3 successive methylations of phosphatidylethanolamine to form phosphatidylcholine. The first reaction of the Kennedy pathway involves the cytosol-localized enzyme choline/ethanolamine kinase catalyzing the conversion of choline into phosphocholine. Second, choline-phosphate cytidylyltransferase, localized to the endoplasmic reticulum membrane, catalyzes the conversion of phosphocholine to CDP-choline. Last, choline/ethanolaminephosphotransferase catalyzes phosphatidylcholine biosynthesis from CDP-choline. It requires either magnesium or manganese ions as cofactors. A parallel Kennedy pathway forms phosphatidylethanolamine from ethanolamine - the only difference being a different enzyme, ethanolamine-phosphate cytidylyltransferase, catalyzing the second step. Phosphatidylethanolamine is also synthesized from phosphatidylserine in the mitochondrial membrane by phosphatidylserine decarboxylase. Phosphatidylethanolamine funnels into the methylation pathway in which phosphatidylethanolamine N-methyltransferase (PEMT) then catalyzes three sequential N-methylation steps to convert phosphatidylethanolamine to phosphatidylcholine. PEMT uses S-adenosyl-L-methionine as a methyl donor.

Proteins
Phosphatidylethanolamine N-methyltransferase (PEMT, Q9UBM1); Phosphatidylserine decarboxylase proenzyme (PISD, Q9UG56); Ethanolamine-phosphate cytidylyltransferase (PCYT2, Q99447); Choline/ethanolaminephosphotransferase 1 (CEPT1, Q9Y6K0); Choline kinase alpha (CHKA, P35790); Choline-phosphate cytidylyltransferase A (PCYT1A, P49585)

Metabolites
Adenosine diphosphate; Adenosine triphosphate; CDP-Choline; CDP-Ethanolamine; Carbon dioxide; Choline; Cytidine monophosphate; Cytidine triphosphate; DG(9D3/13M5/0:0); Ethanolamine; Hydrogen Ion; O-Phosphoethanolamine; PC(9D3/13M5); PE(9D3/13M5); PE-NMe(9D3/13M5); PE-NMe2(9D3/13M5); PS(9D3/13M5); Phosphorylcholine; Pyrophosphate; S-Adenosylhomocysteine; S-Adenosylmethionine

Reactions
1. PS(9D3/13M5) => PE(9D3/13M5) + Carbon dioxide; catalysed by Phosphatidylserine decarboxylase proenzyme (PISD)
2. PE(9D3/13M5) + S-Adenosylmethionine => S-Adenosylhomocysteine + PE-NMe(9D3/13M5); catalysed by Phosphatidylethanolamine N-methyltransferase (PEMT)
3. PE-NMe(9D3/13M5) + S-Adenosylmethionine => S-Adenosylhomocysteine + PE-NMe2(9D3/13M5); catalysed by Phosphatidylethanolamine N-methyltransferase (PEMT); EC 2.1.1.71
4. PE-NMe2(9D3/13M5) + S-Adenosylmethionine => S-Adenosylhomocysteine + PC(9D3/13M5); catalysed by Phosphatidylethanolamine N-methyltransferase (PEMT); EC 2.1.1.71
5. Ethanolamine + Adenosine triphosphate => Adenosine diphosphate + Hydrogen Ion + O-Phosphoethanolamine; catalysed by Choline kinase alpha (CHKA); EC 2.7.1.82
6. Cytidine triphosphate + O-Phosphoethanolamine => CDP-Ethanolamine + Pyrophosphate; catalysed by Ethanolamine-phosphate cytidylyltransferase (PCYT2); EC 2.7.7.14
7. CDP-Ethanolamine + DG(9D3/13M5/0:0) => Cytidine monophosphate + PE(9D3/13M5); catalysed by Choline/ethanolaminephosphotransferase 1 (CEPT1)
8. Choline + Adenosine triphosphate => Adenosine diphosphate + Phosphorylcholine; catalysed by Choline kinase alpha (CHKA)
9. Cytidine triphosphate + Phosphorylcholine => CDP-Choline + Pyrophosphate; catalysed by Choline-phosphate cytidylyltransferase A (PCYT1A); EC 2.7.7.15
10. DG(9D3/13M5/0:0) + CDP-Choline => Cytidine monophosphate + Hydrogen Ion + PC(9D3/13M5); catalysed by Choline/ethanolaminephosphotransferase 1 (CEPT1)

References
PMID 19915674, PMID 22791820, PMID 10893425, PMID 24387990, PMID 24387991, PMID 7918629, PMID 9083101, PMID 14702039

Pathway: Phosphatidylcholine Biosynthesis PC(9D3/13M5) (SMP0030275, PW031157)